# PXK
Organism: Homo sapiens
Identifier: Q7Z7A4
Protein name: PX domain-containing protein kinase-like protein

Regulation collected from pathway and interaction resources:
AR (Androgen receptor) regulates transcription of PXK [HTRIdb; PMID 20610535]
FOXP3 (Forkhead box protein P3) regulates transcription of PXK [HTRIdb; PMID 20554955]

Intercellular roles and location: intracellular, plasma membrane, receptor